Humanized N-glycosylation processing in Komagataella pastoris
Subsystem of Irani2015 - Genome-scale metabolic model of P.pastoris N-glycosylation (BioModels BIOMD0000001096), a genome-scale metabolic model of Komagataella pastoris. It holds 36 reactions.

- 3 H2O_H2O + Alb-Redhill-(GlcNAc)2(Man)8 => 3 D-Mannose_C6H12O6 + Alb-Redhill-(GlcNAc)2(Man)5 in the golgi. Alb-Redhill mannosidase1, no gene assigned.
- 2 H2O_H2O + Alb-Redhill-(GlcNAc)2(Man)5 => 2 D-Mannose_C6H12O6 + Alb-Redhill-(GlcNAc)2(Man)3 in the golgi. Alb-Redhill mannosidase2, no gene assigned.
- Alb-Redhill-(GlcNAc)2(Man)3 + UDP-GlcNAc => H+_H + UDP_C9H14N2O12P2 + Alb-Redhill-(GlcNAc)3(Man)3 in the golgi. Alb-Redhill GlcNAc transferase1, no gene assigned.
- UDP-GlcNAc + Alb-Redhill-(GlcNAc)3(Man)3 => H+_H + UDP_C9H14N2O12P2 + Alb-Redhill-(GlcNAc)4(Man)3 in the golgi. Alb-Redhill GlcNAc transferase2, no gene assigned.
- Alb-Redhill-(GlcNAc)4(Man)3 + 2 UDP-Galactose => 2 UDP_C9H14N2O12P2 + Alb-Redhill-(GlcNAc)4(Man)3(Gal)2 in the golgi. Alb-Redhill Galactosyltransferase, no gene assigned.
- Alb-Redhill-(GlcNAc)4(Man)3(Gal)2 + 2 CMP-N-acetylneuraminate => 2 UDP_C9H14N2O12P2 + Alb-Redhill-(GlcNAc)4(Man)3(Gal)2(Sial)2 in the golgi. Alb-Redhill sialyltransferase, no gene assigned.
- 3 H2O_H2O + INF-(GlcNAc)2(Man)8 => 3 D-Mannose_C6H12O6 + INF-(GlcNAc)2(Man)5 in the golgi. INF mannosidase1, no gene assigned.
- 2 H2O_H2O + INF-(GlcNAc)2(Man)5 => 2 D-Mannose_C6H12O6 + INF-(GlcNAc)2(Man)3 in the golgi. INF mannosidase2, no gene assigned.
- INF-(GlcNAc)2(Man)3 + UDP-GlcNAc => H+_H + UDP_C9H14N2O12P2 + INF-(GlcNAc)3(Man)3 in the golgi. INF GlcNAc transferase1, no gene assigned.
- UDP-GlcNAc + INF-(GlcNAc)3(Man)3 => H+_H + UDP_C9H14N2O12P2 + INF-(GlcNAc)4(Man)3 in the golgi. INF GlcNAc transferase2, no gene assigned.
- INF-(GlcNAc)4(Man)3 + 2 UDP-Galactose => 2 UDP_C9H14N2O12P2 + INF-(GlcNAc)4(Man)3(Gal)2 in the golgi. INF Galactosyltransferase, no gene assigned.
- INF-(GlcNAc)4(Man)3(Gal)2 + 2 CMP-N-acetylneuraminate => 2 UDP_C9H14N2O12P2 + INF-(GlcNAc)4(Man)3(Gal)2(Sial)2 in the golgi. INF sialyltransferase, no gene assigned.
- 3 H2O_H2O + hIL4-(GlcNAc)2(Man)8 => 3 D-Mannose_C6H12O6 + hIL4-(GlcNAc)2(Man)5 in the golgi. hIL4 mannosidase1, no gene assigned.
- 2 H2O_H2O + hIL4-(GlcNAc)2(Man)5 => 2 D-Mannose_C6H12O6 + hIL4-(GlcNAc)2(Man)3 in the golgi. hIL4 mannosidase2, no gene assigned.
- hIL4-(GlcNAc)2(Man)3 + UDP-GlcNAc => H+_H + UDP_C9H14N2O12P2 + hIL4-(GlcNAc)3(Man)3 in the golgi. hIL4 GlcNAc transferase1, no gene assigned.
- UDP-GlcNAc + hIL4-(GlcNAc)3(Man)3 => H+_H + UDP_C9H14N2O12P2 + hIL4-(GlcNAc)4(Man)3 in the golgi. hIL4 GlcNAc transferase2, no gene assigned.
- hIL4-(GlcNAc)4(Man)3 + 2 UDP-Galactose => 2 UDP_C9H14N2O12P2 + hIL4-(GlcNAc)4(Man)3(Gal)2 in the golgi. hIL4 Galactosyltransferase, no gene assigned.
- hIL4-(GlcNAc)4(Man)3(Gal)2 + 2 CMP-N-acetylneuraminate => 2 UDP_C9H14N2O12P2 + hIL4-(GlcNAc)4(Man)3(Gal)2(Sial)2 in the golgi. hIL4 sialyltransferase, no gene assigned.
- 6 H2O_H2O + chy-(GlcNAc)2(Man)8 => 6 D-Mannose_C6H12O6 + chy-(GlcNAc)2(Man)5 in the golgi. chy mannosidase1, no gene assigned.
- 4 H2O_H2O + chy-(GlcNAc)2(Man)5 => 4 D-Mannose_C6H12O6 + chy-(GlcNAc)2(Man)3 in the golgi. chy mannosidase2, no gene assigned.
- chy-(GlcNAc)2(Man)3 + 2 UDP-GlcNAc => 2 H+_H + 2 UDP_C9H14N2O12P2 + chy-(GlcNAc)3(Man)3 in the golgi. chy GlcNAc transferase1, no gene assigned.
- 2 UDP-GlcNAc + chy-(GlcNAc)3(Man)3 => 2 H+_H + 2 UDP_C9H14N2O12P2 + chy-(GlcNAc)4(Man)3 in the golgi. chy GlcNAc transferase2, no gene assigned.
- chy-(GlcNAc)4(Man)3 + 4 UDP-Galactose => 4 UDP_C9H14N2O12P2 + chy-(GlcNAc)4(Man)3(Gal)2 in the golgi. chy Galactosyltransferase, no gene assigned.
- chy-(GlcNAc)4(Man)3(Gal)2 + 4 CMP-N-acetylneuraminate => 4 UDP_C9H14N2O12P2 + chy-(GlcNAc)4(Man)3(Gal)2(Sial)2 in the golgi. chy sialyltransferase, no gene assigned.
- 9 H2O_H2O + epo-(GlcNAc)2(Man)8 => 9 D-Mannose_C6H12O6 + epo-(GlcNAc)2(Man)5 in the golgi. epo mannosidase1, no gene assigned.
- 6 H2O_H2O + epo-(GlcNAc)2(Man)5 => 6 D-Mannose_C6H12O6 + epo-(GlcNAc)2(Man)3 in the golgi. epo mannosidase2, no gene assigned.
- epo-(GlcNAc)2(Man)3 + 3 UDP-GlcNAc => 3 H+_H + 3 UDP_C9H14N2O12P2 + epo-(GlcNAc)3(Man)3 in the golgi. epo GlcNAc transferase1, no gene assigned.
- 3 UDP-GlcNAc + epo-(GlcNAc)3(Man)3 => 3 H+_H + 3 UDP_C9H14N2O12P2 + epo-(GlcNAc)4(Man)3 in the golgi. epo GlcNAc transferase2, no gene assigned.
- epo-(GlcNAc)4(Man)3 + 6 UDP-Galactose => 6 UDP_C9H14N2O12P2 + epo-(GlcNAc)4(Man)3(Gal)2 in the golgi. epo Galactosyltransferase, no gene assigned.
- epo-(GlcNAc)4(Man)3(Gal)2 + 6 CMP-N-acetylneuraminate => 6 UDP_C9H14N2O12P2 + epo-(GlcNAc)4(Man)3(Gal)2(Sial)2 in the golgi. epo sialyltransferase, no gene assigned.
- 12 H2O_H2O + PGHS-(GlcNAc)2(Man)8 => 12 D-Mannose_C6H12O6 + PGHS-(GlcNAc)2(Man)5 in the golgi. PGHS mannosidase1, no gene assigned.
- 8 H2O_H2O + PGHS-(GlcNAc)2(Man)5 => 8 D-Mannose_C6H12O6 + PGHS-(GlcNAc)2(Man)3 in the golgi. PGHS mannosidase2, no gene assigned.
- PGHS-(GlcNAc)2(Man)3 + 4 UDP-GlcNAc => 4 H+_H + 4 UDP_C9H14N2O12P2 + PGHS-(GlcNAc)3(Man)3 in the golgi. PGHS GlcNAc transferase1, no gene assigned.
- 4 UDP-GlcNAc + PGHS-(GlcNAc)3(Man)3 => 4 H+_H + 4 UDP_C9H14N2O12P2 + PGHS-(GlcNAc)4(Man)3 in the golgi. PGHS GlcNAc transferase2, no gene assigned.
- PGHS-(GlcNAc)4(Man)3 + 8 UDP-Galactose => 8 UDP_C9H14N2O12P2 + PGHS-(GlcNAc)4(Man)3(Gal)2 in the golgi. PGHS Galactosyltransferase, no gene assigned.
- PGHS-(GlcNAc)4(Man)3(Gal)2 + 8 CMP-N-acetylneuraminate => 8 UDP_C9H14N2O12P2 + PGHS-(GlcNAc)4(Man)3(Gal)2(Sial)2 in the golgi. PGHS sialyltransferase, no gene assigned.